EPHB1
Type: protein
Organism: Homo sapiens
Identifier: P54762
Protein name: Ephrin type-B receptor 1

Targets:
- EPHB1 up-regulates the activity of CASKIN1 by phosphorylation at Tyr296, Tyr336. PMID 23181695
- EPHB1 up-regulates the activity of EPHB1 by phosphorylation at Tyr928, Tyr594. PMID 12223469
- EPHB1 up-regulates the activity of NRCAM by phosphorylation at Tyr1276. PMID 24023801
- EPHB1 up-regulates the activity of STAT3 by phosphorylation. PMID 29079839
- EPHB1 destabilizes CAV1 by phosphorylation at Tyr14. PMID 32238105
- EPHB1 up-regulates the activity of MAP2K4 by relocalization. PMID 26319181